Organism: Homo sapiens

Regulation collected from pathway and interaction resources:
- Binding partners, no direction known: CLK2 [SPIKE; PMID 18995830, 20064461]

Intercellular roles and location: intracellular

Target: FAAP24+FANCM
Identifier: complex of Q8IYD8_Q9BTP7